MNXR149119: R05106

Reaction: GDP (MNXM1103285) + alpha-D-GalNAc-(1->3)-[alpha-L-Fuc-(1->2)]-beta-D-Gal-(1->3)-beta-D-GlcNAc-(1->3)-beta-D-Gal-(1->4)-beta-D-Glc-(1->1')-Cer (MNXM729469) = GDP-L-fucose (MNXM1106004) + Ceramidepentasaccharide (MNXM5665)
Not balanced or not checked.
Compounds:
- GDP (MNXM1103285; chebi:58189), C10H12N5O11P2, charge -3, SMILES NC1=NC2=C(N=CN2[C@@H]2O[C@H](COP(=O)([O-])OP(=O)([O-])[O-])[C@@H](O)[C@H]2O)C(=O)N1
- alpha-D-GalNAc-(1->3)-[alpha-L-Fuc-(1->2)]-beta-D-Gal-(1->3)-beta-D-GlcNAc-(1->3)-beta-D-Gal-(1->4)-beta-D-Glc-(1->1')-Cer (MNXM729469; chebi:62650), C59H102N3O32*, charge 0, SMILES [*]C(=O)N[C@@H](CO[C@@H]1O[C@H](CO)[C@@H](O[C@@H]2O[C@H](CO)[C@H](O)[C@H](O[C@@H]3O[C@H](CO)[C@@H](O)[C@H](O[C@@H]4O[C@H](CO)[C@H](O)[C@H](O[C@H]5O[C@H](CO)[C@H](O)[C@H](O)[C@H]5NC(C)=O)[C@H]4O[C@@H]4O[C@@H](C)[C@@H](O)[C@@H](O)[C@@H]4O)[C@H]3NC(C)=O)[C@H]2O)[C@H](O)[C@H]1O)[C@H](O)/C=C/CCCCCCCCCCCCC
- GDP-L-fucose (MNXM1106004; seedM:cpd00272), C16H23N5O15P2, charge -2, SMILES C[C@@H]1O[C@@H](OP(=O)([O-])OP(=O)([O-])OC[C@H]2O[C@@H](N3C=NC4=C3N=C(N)NC4=O)[C@H](O)[C@@H]2O)[C@@H](O)[C@H](O)[C@@H]1O
- Ceramidepentasaccharide (MNXM5665; keggC:C06129)

The same reaction in each source database:
- ModelSEED rxn06855 (R05106): GDP-L-fucose + Ceramidepentasaccharide = GDP + Type A glycolipid
